Complex: Thymoproteasome
Organism: Mus musculus
Source: CORUM 5.0

Subunits:
- Psma1
- Psma2
- Psma3
- Psma4
- Psma5
- Psma6
- Psma7
- Psmb10
- Psmb11
- Psmb3
- Psmb4
- Psmb6
- Psmb7
- Psmb9